Organism: Homo sapiens
Source: UniProt family, subfamily

Members (7):
1. CRLF2, CSF2RA, IL13RA1, IL13RA2, IL2RG, IL3RA, IL5RA

Category: Type 5